Signed pathway graph from NCI-PID. Organism: Homo sapiens.

HGF/MET/MUC20 is a complex of HGF, MET, EntrezGene:200958
HGF/MET/MUC20 inhibits (-) SHP2/GRB2/SOS1GAB1
MET/MUC20 is a complex of MET, EntrezGene:200958
MET/MUC20 inhibits (-) SHP2/GRB2/SOS1GAB1; SHP2/GRB2/SOS1/GAB1
HGF/MET/RANBP10 is a complex of RANBP10, HGF, MET
HGF/MET/RANBP10 inhibits (-) MAPK1; MAPK3
MET/RANBP10 is a complex of RANBP10, MET
MET/RANBP10 inhibits (-) MAPK1; MAPK3
HGF/MET/RANBP9 is a complex of RANBP9, HGF, MET
HGF/MET/RANBP9 activates or gives rise to (+) mol:GDP; HRAS
HGF/MET/RANBP9 inhibits (-) MAPK1; MAPK3
MET/RANBP9 is a complex of RANBP9, MET
MET/RANBP9 activates or gives rise to (+) mol:GDP; HRAS
MET/RANBP9 inhibits (-) MAPK1; MAPK3
mol:PHA665752 inhibits (-) GLMN; HGF/MET
mol:SU11274 inhibits (-) GLMN; HGF/MET
mol:SU5416 inhibits (-) GLMN; HGF/MET
PLCgamma1/PKC is a complex of PLCG1, GO:0007205
PLCgamma1/PKC inhibits (-) GLMN; HGF/MET
GLMN activates or gives rise to (+) RPS6KB1
MET/Glomulin is a complex of GLMN, MET
HGF/MET/SHIP is a complex of HGF, MET, INPP5D
HGF/MET/SHIP2 is a complex of HGF, MET, INPPL1
PTEN inhibits (-) mol:PIP3
PTPRJ activates or gives rise to (+) HGF/MET
HGF/MET is a complex of HGF, MET
HGF/MET activates or gives rise to (+) GAB1; RPS6KB1; HGS; SHP2/GRB2/SOS1GAB1; PI3K; NCK/PLCgamma1; GRB2/SHC
NCK/PLCgamma1 is a complex of PLCG1, NCK1
PI3K is a complex of PIK3CA, PIK3R1
PI3K activates or gives rise to (+) mol:PIP3
HGF/MET/Paxillin/FAK1/FAK12/RasGAP is a complex of PTK2B, PTK2, PXN, RASA1, HGF, MET
HGF/MET/Paxillin/FAK1/FAK12/RasGAP activates or gives rise to (+) STAT3; SRC
SRC activates or gives rise to (+) GAB1; STAT3
STAT3 (dimer) is a complex of STAT3
STAT3 (dimer) promotes (+) cell proliferation (process); cell morphogenesis (process)
GAB1 activates or gives rise to (+) CRKL; CRK
GAB1 inhibits (-) mol:PIP3
SHP2/GRB2/SOS1/GAB1 is a complex of GAB1, SOS1, PTPN11, GRB2
SHP2/GRB2/SOS1GAB1 is a complex of GAB1, SOS1, PTPN11, GRB2
SHP2/GRB2/SOS1GAB1 activates or gives rise to (+) mol:GDP; HRAS
HRAS activates or gives rise to (+) RAF1
RAF1 activates or gives rise to (+) MAP2K1; MAP2K2
MAP2K2 activates or gives rise to (+) MAPK1; MAPK3
MAP2K1 activates or gives rise to (+) MAPK1; MAPK3
CBL/CRK is a complex of CRK, CBL
CBL/CRK activates or gives rise to (+) MAP4K1
CRKL activates or gives rise to (+) MAP4K1; DOCK1; RAPGEF1
GAB1/CRKL/SHP2/PI3K is a complex of GAB1, PTPN11, CRKL, PIK3CA, PIK3R1
GAB1/CRKL/SHP2/PI3K activates or gives rise to (+) MAPK8
GAB1/CRKL/SHP2/PI3K promotes (+) cell morphogenesis (process)
RAPGEF1 activates or gives rise to (+) RAP1A; RAP1B
RAP1B activates or gives rise to (+) MAPK1; MAPK3
RAP1A activates or gives rise to (+) MAPK1; MAPK3
MAPK3 activates or gives rise to (+) ELK1; AP1
MAPK1 activates or gives rise to (+) ELK1; AP1
AP1 is a complex of JUN, FOS
AP1 promotes (+) apoptosis (process)
ELK1 promotes (+) cell motility (process)
MAP4K1 activates or gives rise to (+) MAP3K5
MAP3K5 activates or gives rise to (+) MAP2K4
MAP2K4 activates or gives rise to (+) MAPK8
MAPK8 promotes (+) apoptosis (process)
mol:PIP3 activates or gives rise to (+) PDPK1
PDPK1 activates or gives rise to (+) AKT1
AKT1 activates or gives rise to (+) BAD; PAK1
PAK1 suppresses (-) apoptosis (process)
HGF/MET/CIN85/CBL/ENDOPHILINS is a complex of SH3KBP1, CBL, HGF, MET
GRB2/SHC is a complex of GRB2, SHC1
GRB2/SHC promotes (+) cell proliferation (process); cell migration (process)

Genes (52): AKT1, BAD, CBL, CRK, CRKL, DOCK1, ELK1, FOS, GAB1, GLMN, GRB2, HGF, HGS, HRAS, INPP5D, INPPL1, JUN, MAP2K1, MAP2K2, MAP2K4, MAP3K5, MAP4K1, MAPK1, MAPK3, MAPK8, MET, MUC20, NCK1, PAK1, PDPK1, PIK3CA, PIK3R1, PLCG1, PTEN, PTK2, PTK2B, PTPN11, PTPRJ, PXN, RAF1, RANBP10, RANBP9, RAP1A, RAP1B, RAPGEF1, RASA1, RPS6KB1, SH3KBP1, SHC1, SOS1, SRC, STAT3

Pathway: Signaling events activated by Hepatocyte Growth Factor Receptor (c-Met)